atipical chemokine receptor
Organism: Homo sapiens
Source: CellPhoneDB, functional category of intercellular communication
Parent category: receptor

Members (4):
1. ACKR2, ACKR3, ACKR4, CCRL2